Organism: Pseudomonas fluorescens (strain Pf0-1)

Sub-pathway: ADP-L-glycero-beta-D-manno-heptose from D-glycero-beta-D-manno-heptose 7-phosphate
Step 1 of 4: Bifunctional protein HldE, gene hldE (Pfl01_0484), UniProt Q3KJ28, EC 2.7.1.167, 2.7.7.70
  D-glycero-beta-D-manno-heptose 7-phosphate + ATP = D-glycero-beta-D-manno-heptose 1,7-bisphosphate + ADP + H(+) [RHEA:27473]
  D-glycero-beta-D-manno-heptose 1-phosphate + ATP + H(+) = ADP-D-glycero-beta-D-manno-heptose + diphosphate [RHEA:27465]
  Evidence for the pathway: by sequence model
Step 3 of 4: Bifunctional protein HldE, gene hldE (Pfl01_0484), UniProt Q3KJ28, EC 2.7.1.167, 2.7.7.70
  D-glycero-beta-D-manno-heptose 7-phosphate + ATP = D-glycero-beta-D-manno-heptose 1,7-bisphosphate + ADP + H(+) [RHEA:27473]
  D-glycero-beta-D-manno-heptose 1-phosphate + ATP + H(+) = ADP-D-glycero-beta-D-manno-heptose + diphosphate [RHEA:27465]
  Function: Catalyzes the phosphorylation of D-glycero-D-manno-heptose 7-phosphate at the C-1 position to selectively form D-glycero-beta-D-manno-heptose-1,7-bisphosphate.
  Function: Catalyzes the ADP transfer from ATP to D-glycero-beta-D-manno-heptose 1-phosphate, yielding ADP-D-glycero-beta-D-manno-heptose.
  Evidence for the pathway: by sequence model

Pathway: ADP-L-glycero-beta-D-manno-heptose biosynthesis (nucleotide-sugar biosynthesis) in Pseudomonas fluorescens (strain Pf0-1).
